A mathematical model
Converted automatically from a diagram. The converter did not recognize some arrows, so a reaction below may stand for an inhibition or another kind of link.

Compartments: ER Lumen (size 1); comp_1 (size 1); default (size 1)

Species
- PIGN: symbol species_0; in comp_1; initial 0; UniProt O95427 PIGN
- PIGH: symbol species_1; in default; initial 0; UniProt Q14442 PIGH
- PIGP: symbol species_2; in default; initial 0; UniProt P57054 PIGP
- PIGC: symbol species_3; in default; initial 0; UniProt Q92535 PIGC
- MPPE1: symbol species_4; in default; initial 0; UniProt Q53F39 MPPE1. old name: PGAP5
- Metabolite [comp_1]: symbol species_5; initial 0
- PIGQ: symbol species_6; in default; initial 0; UniProt Q9BRB3 PIGQ
- c97bc: symbol species_7; in comp_1; initial 0
- DPM2: symbol species_8; in default; initial 0; UniProt O94777 DPM2
- Metabolite [default]: symbol species_9; initial 0
- PIGG: symbol species_10; in default; initial 0; UniProt Q5H8A4 PIGG
- PIGV: symbol species_11; in comp_1; initial 0; UniProt Q9NUD9 PIGV
- PIGS: symbol species_12; in default; initial 0; UniProt Q96S52 PIGS
- PIGF [default]: symbol species_13; initial 0; UniProt Q07326 PIGF
- ea1bd: symbol species_14; in comp_1; initial 0
- da077: symbol species_15; in comp_1; initial 0
- PIGM: symbol species_16; in default; initial 0; UniProt Q9H3S5 PIGM
- flippase: symbol species_17; in comp_1; initial 0
- PIGW: symbol species_18; in comp_1; initial 0; UniProt Q7Z7B1 PIGW
- PGAP3: symbol species_19; in default; initial 0; UniProt Q96FM1 PGAP3
- PIGT: symbol species_20; in default; initial 0; UniProt Q969N2 PIGT
- PGAP1: symbol species_21; in default; initial 0; UniProt Q75T13 PGAP1
- GPAA1: symbol species_22; in default; initial 0; UniProt O43292 GPAA1
- PIGF [default]: symbol species_23; initial 0; UniProt Q07326 PIGF
- PIGK: symbol species_24; in default; initial 0; UniProt Q92643 PIGK
- PIGA: symbol species_25; in default; initial 0; UniProt P37287 PIGA
- PIGO: symbol species_26; in default; initial 0; UniProt Q8TEQ8 PIGO
- PIGB: symbol species_27; in comp_1; initial 0; UniProt Q92521 PIGB
- PIGX: symbol species_28; in default; initial 0; UniProt Q8TBF5 PIGX
- b0fd8: symbol species_29; in comp_1; initial 0
- d5eb9: symbol species_30; in default; initial 0
- PGAP2: symbol species_31; in default; initial 0; UniProt Q9UHJ9 PGAP2
- PIGL: symbol species_32; in default; initial 0; UniProt Q9Y2B2 PIGL
- PIGY: symbol species_33; in default; initial 0; UniProt Q3MUY2 PIGY
- d53f8: symbol species_34; in comp_1; initial 0
- PIGU: symbol species_35; in default; initial 0; UniProt Q9H490 PIGU

Reactions
1. ida5c2dc7f (biochemical reaction): Metabolite [comp_1] => Metabolite [comp_1]
   catalyst: b0fd8
2. idf34491ef (biochemical reaction): Metabolite [default] => Metabolite [default]
   catalyst: PIGL
3. c4327 (biochemical reaction): Metabolite [comp_1] => Metabolite [comp_1]
   catalyst: PIGN
4. id411bd6aa (biochemical reaction): Metabolite [default] => Metabolite [default]
   catalyst: d5eb9
5. id83fafc64 (biochemical reaction): Metabolite [comp_1] => Metabolite [comp_1]
   catalyst: ea1bd
6. id1ae6ae5: Metabolite [default] <=> Metabolite [comp_1]
   catalyst: flippase
7. id98f53451 (biochemical reaction): Metabolite [comp_1] => Metabolite [comp_1]
   catalyst: PIGV
8. id146b44aa (biochemical reaction): Metabolite [comp_1] => Metabolite [default]
   stimulator: da077
9. id2e332d6f (biochemical reaction): Metabolite [comp_1] => Metabolite [comp_1]
   catalyst: PIGW
10. id419050b5 (biochemical reaction): Metabolite [comp_1] => Metabolite [comp_1]
   catalyst: d53f8
11. id3c1e9cd6 (biochemical reaction): Metabolite [comp_1] => Metabolite [comp_1]
   catalyst: c97bc

This is Glycosylphosphatidyl inositol anchor pathway (SBML model, repository wikipathways/sr24-curation).

Publication: PMID 25943031, PMID 23329837, PMID 35536964

Literature reference
[CONVERSION:fc5cf] Interaction is not connected [LINE:id1ae6ae5] Invalid interaction type. [CATALYSIS:id4ec69c7c] Interaction edge is invalid (one end is not connected). [Complex:a4597] Empty element is invalid [Complex:e7223] Empty element is invalid